Pathway: peptidoglycan biosynthesis
Organism: Bartonella henselae (strain ATCC 49882 / DSM 28221 / CCUG 30454 / Houston 1) (Rochalimaea henselae)

Class: Cell wall biogenesis

Member: D-alanine--D-alanine ligase, gene ddl (BH11210), UniProt Q6G2Q8, EC 6.3.2.4
  2 D-alanine + ATP = D-alanyl-D-alanine + ADP + phosphate + H(+) [RHEA:11224]
  Cofactors: Mg(2+), Mn(2+)
  Location: Cytoplasm
  Function: Cell wall formation.
  Evidence for the pathway: by sequence model
Member: Phospho-N-acetylmuramoyl-pentapeptide-transferase, gene mraY (BH11270), UniProt Q6G2Q2, EC 2.7.8.13
  UDP-N-acetyl-alpha-D-muramoyl-L-alanyl-gamma-D-glutamyl-meso-2,6-diaminopimeloyl-D-alanyl-D-alanine + di-trans,octa-cis-undecaprenyl phosphate = di-trans,octa-cis-undecaprenyl diphospho-N-acetyl-alpha-D-muramoyl-L-alanyl-D-glutamyl-meso-2,6-diaminopimeloyl-D-alanyl-D-alanine + UMP [RHEA:28386]
  Cofactors: Mg(2+)
  Location: Cell inner membrane; Multi-pass membrane protein
  Evidence for the pathway: by sequence model
Member: UDP-N-acetylglucosamine 1-carboxyvinyltransferase, gene murA (BH14420), UniProt Q6G226, EC 2.5.1.7
  phosphoenolpyruvate + UDP-N-acetyl-alpha-D-glucosamine = UDP-N-acetyl-3-O-(1-carboxyvinyl)-alpha-D-glucosamine + phosphate [RHEA:18681]
  Location: Cytoplasm
  Function: Cell wall formation. Adds enolpyruvyl to UDP-N-acetylglucosamine.
  Evidence for the pathway: by sequence model
Member: UDP-N-acetylenolpyruvoylglucosamine reductase, gene murB (BH11220), UniProt Q6G2Q7, EC 1.3.1.98
  UDP-N-acetyl-alpha-D-muramate + NADP(+) = UDP-N-acetyl-3-O-(1-carboxyvinyl)-alpha-D-glucosamine + NADPH + H(+) [RHEA:12248]
  Cofactors: FAD
  Location: Cytoplasm
  Function: Cell wall formation.
  Evidence for the pathway: by sequence model
Member: UDP-N-acetylmuramate--L-alanine ligase, gene murC (BH11230), UniProt Q6G2Q6, EC 6.3.2.8
  UDP-N-acetyl-alpha-D-muramate + L-alanine + ATP = UDP-N-acetyl-alpha-D-muramoyl-L-alanine + ADP + phosphate + H(+) [RHEA:23372]
  Location: Cytoplasm
  Evidence for the pathway: by sequence model
Member: UDP-N-acetylmuramoylalanine--D-glutamate ligase, gene murD (BH11260), UniProt Q6G2Q3, EC 6.3.2.9
  UDP-N-acetyl-alpha-D-muramoyl-L-alanine + D-glutamate + ATP = UDP-N-acetyl-alpha-D-muramoyl-L-alanyl-D-glutamate + ADP + phosphate + H(+) [RHEA:16429]
  Location: Cytoplasm
  Evidence for the pathway: by sequence model
Member: UDP-N-acetylglucosamine--N-acetylmuramyl-(pentapeptide) pyrophosphoryl-undecaprenol N-acetylglucosamine transferase, gene murG (BH11240), UniProt Q6G2Q5, EC 2.4.1.227
  di-trans,octa-cis-undecaprenyl diphospho-N-acetyl-alpha-D-muramoyl-L-alanyl-D-glutamyl-meso-2,6-diaminopimeloyl-D-alanyl-D-alanine + UDP-N-acetyl-alpha-D-glucosamine = di-trans,octa-cis-undecaprenyl diphospho-[N-acetyl-alpha-D-glucosaminyl-(1->4)]-N-acetyl-alpha-D-muramoyl-L-alanyl-D-glutamyl-meso-2,6-diaminopimeloyl-D-alanyl-D-alanine + UDP + H(+) [RHEA:31227]
  Location: Cell inner membrane; Peripheral membrane protein; Cytoplasmic side
  Function: Cell wall formation. Catalyzes the transfer of a GlcNAc subunit on undecaprenyl-pyrophosphoryl-MurNAc-pentapeptide (lipid intermediate I) to form undecaprenyl-pyrophosphoryl-MurNAc-(pentapeptide)GlcNAc (lipid intermediate II).
  Evidence for the pathway: by sequence model
Member: Glutamate racemase, gene murI (BH08380), UniProt Q6G3D5, EC 5.1.1.3
  L-glutamate = D-glutamate [RHEA:12813]
  Evidence for the pathway: by sequence model
